Relations of Homo sapiens OR4F17 in Comparative Toxicogenomics Database, through Pathway Commons

OR4F17 is affected by 2-palmitoylglycerol [PMID 37199045]; aflatoxin B1 [PMID 27153756]; niclosamide [PMID 36318118].